H2AC1: pathway-derived functional interactions
Reactome functional interaction network. Organism: Homo sapiens.

H2AC1 is acted on by [expression control] FOXA1, FOXA2, HDAC2.